ATP2A3 (Homo sapiens): relations recorded in HumanCyc
Pathway Commons derived these pairs by rule from the database's reactions. Any PMIDs belong to those reactions, and may not test the pair.

ATP2A3 catalyses a step that follows the step catalysed by SLC24A1; SLC8A3 [PMID 2844796, 2953725, 7702581, 7929371, 12167852, 15754088 and 1 more].
ATP2A3 catalyses a step that precedes the step catalysed by SLC24A1; SLC8A3.
ATP2A3 controls transport of the chemical calcium(2+) [PMID 2844796, 2953725, 7702581, 7929371, 12167852, 15754088 and 1 more].